MNXR101240: Lecithin retinol acyltransferase

Reaction: all-trans-retinol + Phosphatidylcholine = Fatty acid retinol + Lysophosphatidylcholine
Not balanced or not checked.

The same reaction in each source database:
- BiGG LRAT_cho (Lecithin retinol acyltransferase): Fatty acid retinol + Lysophosphatidylcholine = All-trans-Retinol + Phosphatidylcholine
